Reaction: O-(S-2E-decenoylpantetheine-4'-phosphoryl)-L-serine residue + H2O2 = O-(S-decanoylpantetheine-4'-phosphoryl)-L-serine residue + O2
Mass and charge balanced.
Compounds:
- O-(S-2E-decenoylpantetheine-4'-phosphoryl)-L-serine residue (MNXM6456; chebi:78467), C24H41N3O9PS*2, charge -1, SMILES [*]N[C@@H](COP(=O)([O-])OCC(C)(C)[C@@H](O)C(=O)NCCC(=O)NCCSC(=O)/C=C/CCCCCCC)C([*])=O
- H2O2 (MNXM732620; chebi:16240), H2O2, charge 0, SMILES [H]OO[H]
- O-(S-decanoylpantetheine-4'-phosphoryl)-L-serine residue (MNXM728617; chebi:78468), C24H43N3O9PS*2, charge -1, SMILES [*]N[C@@H](COP(=O)([O-])OCC(C)(C)[C@@H](O)C(=O)NCCC(=O)NCCSC(=O)CCCCCCCCC)C([*])=O
- O2 (MNXM735438; chebi:15379), O2, charge 0, SMILES O=O

The same reaction in each source database:
- MetaCyc: a decanoyl-[acp] + dioxygen => a (2E)-dec-2-enoyl-[acp] + hydrogen peroxide

Names: acyl-CoA oxidase
EC numbers: 1.3.3.6 (acyl-CoA oxidase)
Source identifiers: MetaCyc RXN-18461
MetaNetX MNXR163945
